MNXR177191: RXN-8349.c

Reaction: (6Z,9Z,12Z,15Z)-octadecatetraenoate (MNXM5608) = all-cis-8,11,14,17-icosatetraenoic acid (MNXM8573)
Not balanced or not checked.
Compounds:
- (6Z,9Z,12Z,15Z)-octadecatetraenoate (MNXM5608; chebi:77222), C18H27O2, charge -1, SMILES CC/C=C\C/C=C\C/C=C\C/C=C\CCCCC(=O)[O-]
- all-cis-8,11,14,17-icosatetraenoic acid (MNXM8573; chebi:71488), C20H32O2, charge 0, SMILES CC/C=C\C/C=C\C/C=C\C/C=C\CCCCCCC(=O)O

The same reaction in each source database:
- ModelSEED rxn24840 (RXN-8349.c): Stearidonic acid = eicosatetraenoate
- ModelSEED rxn24841 (RXN-8349.r): Stearidonic acid = eicosatetraenoate
